Relations of Homo sapiens FAM171A2 in Comparative Toxicogenomics Database, through Pathway Commons
Pathway Commons computed the links between genes from records about chemicals. Many just mean that two genes share a chemical or a treatment in the cited papers.

FAM171A2 has its expression controlled by TGFB1 [PMID 30165855].
FAM171A2 is affected by 17beta-estradiol [PMID 30165855]; 4,4'-sulfonyldiphenol [PMID 31601247]; FR900359 [PMID 37730182]; N(alpha)-methyl-L-tryptophan [PMID 31054353]; N-Nitrosopyrrolidine [PMID 32234424]; O-methyleugenol [PMID 32234424]; aristolochic acid A [PMID 33212167]; benzo[a]pyrene [PMID 32234424]; cisplatin [PMID 27392435]; daidzein [PMID 27424125]; daidzein 7-O-beta-D-glucoside [PMID 27424125]; dicrotophos [PMID 28302478]; genistein [PMID 27424125]; genistein 7-O-beta-D-glucoside [PMID 27424125]; glycitein [PMID 27424125]; glycitin [PMID 27424125]; paracetamol [PMID 22230336, 29067470]; perfluorononanoic acid [PMID 32588087]; triclosan [PMID 30510588]; urethane [PMID 28818685]; valproic acid [PMID 29154799].